4-deoxy-beta-L-erythro-hex-4-enopyranuronosyl-(1,4)-D-N-sulfoglucosamine 6-O-sulfate (cpd35842) in ModelSEED biochemistry

formula C12H16NO16S2, charge -3, mass 494.375; SMILES O=C([O-])C1=C[C@H](O)[C@@H](O)[C@H](O[C@H]2[C@H](O)[C@@H](NS(=O)(=O)[O-])[C@@H](O)O[C@@H]2COS(=O)(=O)[O-])O1; InChIKey ZUXXVUFLLSQMNG-GYBHJADLSA-K

MetaCyc CPD-17714

Formed in:
- H2O + 4-deoxy-2-O-sulfo-beta-L-erythro-hex-4-enopyranuronosyl-(1,4)-D-N-sulfoglucosamine 6-O-sulfate => Sulfate + H+ + 4-deoxy-beta-L-erythro-hex-4-enopyranuronosyl-(1,4)-D-N-sulfoglucosamine 6-O-sulfate (rxn47218)
Consumed in:
- H2O + 4-deoxy-beta-L-erythro-hex-4-enopyranuronosyl-(1,4)-D-N-sulfoglucosamine 6-O-sulfate <=> 5-Dehydro-4-deoxy-D-glucuronate + N6-O-disulfo-D-glucosamine (rxn44869, EC 3.2.1.56)